# shikimate dehydrogenase / quinate dehydrogenase (Quinate/shikimate dehydrogenase, ydiB, UniProt P0A6D5)

Organism: Escherichia coli K-12
EC: 1.1.1.282
Copies in the complex: 2

## Reactions catalysed
3-dehydroshikimate + Hydrogen Ion + NADPH => NADP + Shikimic acid
3-dehydroshikimate + NADPH + Hydrogen Ion => NADP + Shikimic acid
Quinate + NADP <=> 3-Dehydroquinate + NADPH + Hydrogen Ion

## Function
Involved in nucleotide binding. The physiological substrate is not known.